Choline (part 11 of 28)
Mus musculus, Comparative Toxicogenomics Database, MeSH D002794

- [Methionine deficiency co-treated with Choline deficiency co-treated with Folic Acid deficiency] results in increased methylation of and results in decreased expression of GTPBP1 (PMID 20938992)
- [Methionine deficiency co-treated with Choline deficiency co-treated with Folic Acid deficiency] results in increased methylation of GTPBP1 gene (PMID 20938992)
- [Methionine deficiency co-treated with Choline deficiency co-treated with Folic Acid deficiency] results in decreased methylation of and results in increased expression of GTPBP3 (PMID 20938992)
- [Methionine deficiency co-treated with Choline deficiency co-treated with Folic Acid deficiency] results in decreased methylation of GTPBP3 gene (PMID 20938992)
- [Methionine deficiency co-treated with Choline deficiency co-treated with Folic Acid deficiency] results in increased expression of GUCA2B mRNA (PMID 20938992)
- [Methionine deficiency co-treated with Choline deficiency co-treated with Folic Acid deficiency] results in increased expression of GUSB mRNA (PMID 20938992)
- [Methionine deficiency co-treated with Choline deficiency co-treated with Folic Acid deficiency] results in decreased methylation of GXYLT1 gene (PMID 20938992)
- [Methionine deficiency co-treated with Choline deficiency co-treated with Folic Acid deficiency] results in increased expression of GYG1 mRNA (PMID 20938992)
- [Methionine deficiency co-treated with Choline deficiency co-treated with Folic Acid deficiency] results in decreased methylation of GYPC gene (PMID 20938992)
- [Methionine deficiency co-treated with Choline deficiency co-treated with Folic Acid deficiency] results in decreased expression of GZF1 mRNA (PMID 20938992)
- [Methionine deficiency co-treated with Choline deficiency co-treated with Folic Acid deficiency] results in increased expression of H19 mRNA (PMID 20938992)
- [Methionine deficiency co-treated with Choline deficiency co-treated with Folic Acid deficiency] results in decreased methylation of and results in increased expression of H1F3 (PMID 20938992)
- [Methionine deficiency co-treated with Choline deficiency co-treated with Folic Acid deficiency] results in decreased methylation of H1F3 gene (PMID 20938992)
- [Methionine deficiency co-treated with Choline deficiency co-treated with Folic Acid deficiency] results in increased expression of H1F3 mRNA (PMID 20938992)
- [Dietary Fats co-treated with Choline deficiency] results in increased expression of H2-AB1 mRNA (PMID 29246445)
- [Methionine deficiency co-treated with Choline deficiency co-treated with Folic Acid deficiency] results in increased methylation of H2-AB1 gene (PMID 20938992)
- PANX1 gene mutant form inhibits the reaction [[Dietary Fats co-treated with Choline deficiency] results in increased expression of H2-AB1 mRNA] (PMID 29246445)
- [Methionine deficiency co-treated with Choline deficiency co-treated with Folic Acid deficiency] results in increased expression of H2AC10 mRNA (PMID 20938992)
- [Methionine deficiency co-treated with Choline deficiency co-treated with Folic Acid deficiency] results in increased phosphorylation of H2AX protein (PMID 20548288)
- [Dietary Fats co-treated with Choline deficiency] results in increased expression of H2-EB1 mRNA (PMID 29246445)
- PANX1 gene mutant form inhibits the reaction [[Dietary Fats co-treated with Choline deficiency] results in increased expression of H2-EB1 mRNA] (PMID 29246445)
- [Methionine deficiency co-treated with Choline deficiency co-treated with Folic Acid deficiency] results in increased expression of H2-M3 mRNA (PMID 20938992)
- [Methionine deficiency co-treated with Choline deficiency co-treated with Folic Acid deficiency] results in increased methylation of H2-Q2 gene (PMID 20938992)
- [Methionine deficiency co-treated with Choline deficiency co-treated with Folic Acid deficiency] results in increased expression of H4C9 mRNA (PMID 20938992)
- [Methionine deficiency co-treated with Choline deficiency co-treated with Folic Acid deficiency] results in decreased expression of HABP4 mRNA (PMID 20938992)
- [Methionine deficiency co-treated with Choline deficiency co-treated with Folic Acid deficiency] results in increased expression of HACD2 mRNA (PMID 20938992)
- [Methionine deficiency co-treated with Choline deficiency co-treated with Folic Acid deficiency] results in increased expression of HACD4 mRNA (PMID 20938992)
- [Methionine deficiency co-treated with Choline deficiency co-treated with Folic Acid deficiency] results in increased methylation of HAP1 gene (PMID 20938992)
- [Methionine deficiency co-treated with Choline deficiency co-treated with Folic Acid deficiency] results in decreased methylation of HAPLN2 gene (PMID 20938992)
- [Methionine deficiency co-treated with Choline deficiency co-treated with Folic Acid deficiency] results in decreased methylation of and results in increased expression of HAPLN4 (PMID 20938992)
- [Methionine deficiency co-treated with Choline deficiency co-treated with Folic Acid deficiency] results in decreased methylation of HAPLN4 gene (PMID 20938992)
- [Methionine deficiency co-treated with Choline deficiency co-treated with Folic Acid deficiency] results in increased expression of HAPLN4 mRNA (PMID 20938992)
- [Methionine deficiency co-treated with Choline deficiency co-treated with Folic Acid deficiency] results in increased methylation of HARBI1 gene (PMID 20938992)
- [Methionine deficiency co-treated with Choline deficiency co-treated with Folic Acid deficiency] results in increased expression of HAVCR2 mRNA (PMID 20938992)
- [Methionine deficiency co-treated with Choline deficiency co-treated with Folic Acid deficiency] results in increased expression of HBEGF mRNA (PMID 20938992)
- [Methionine deficiency co-treated with Choline deficiency co-treated with Folic Acid deficiency] results in increased expression of HBP1 mRNA (PMID 20938992)
- [Methionine deficiency co-treated with Choline deficiency] results in increased expression of HBP1 mRNA (PMID 22915297)
- Quercetin inhibits the reaction [[Methionine deficiency co-treated with Choline deficiency] results in increased expression of HBP1 mRNA] (PMID 22915297)
- [Methionine deficiency co-treated with Choline deficiency co-treated with Folic Acid deficiency] results in increased methylation of HCFC1 gene (PMID 20938992)
- [Methionine deficiency co-treated with Choline deficiency co-treated with Folic Acid deficiency] results in increased methylation of HCN4 gene (PMID 20938992)
- [Methionine deficiency co-treated with Choline deficiency co-treated with Folic Acid deficiency] results in increased methylation of HCRTR1 gene (PMID 20938992)
- [Methionine deficiency co-treated with Choline deficiency co-treated with Folic Acid deficiency] results in increased expression of HCST mRNA (PMID 20938992)
- [Methionine deficiency co-treated with Choline deficiency co-treated with Folic Acid deficiency] results in decreased methylation of HDAC1 gene (PMID 20938992)
- [Methionine deficiency co-treated with Choline deficiency co-treated with Folic Acid deficiency] results in decreased methylation of HDAC2 gene (PMID 20938992)
- [Methionine deficiency co-treated with Choline deficiency co-treated with Folic Acid deficiency] results in decreased expression of HECTD2 mRNA (PMID 20938992)
- [Methionine deficiency co-treated with Choline deficiency co-treated with Folic Acid deficiency] results in decreased methylation of HECTD2 gene (PMID 20938992)
- [Methionine deficiency co-treated with Choline deficiency co-treated with Folic Acid deficiency] results in increased methylation of HELB gene (PMID 20938992)
- [Methionine deficiency co-treated with Choline deficiency co-treated with Folic Acid deficiency] results in increased methylation of HELQ gene (PMID 20938992)
- [Methionine deficiency co-treated with Choline deficiency co-treated with Folic Acid deficiency] results in increased expression of HES1 mRNA (PMID 20938992)
- [Methionine deficiency co-treated with Choline deficiency co-treated with Folic Acid deficiency] results in increased expression of HEXB mRNA (PMID 20938992)
- [Methionine deficiency co-treated with Choline deficiency co-treated with Folic Acid deficiency] results in increased methylation of HEXIM2 gene (PMID 20938992)
- [Methionine deficiency co-treated with Choline deficiency co-treated with Folic Acid deficiency] results in increased methylation of HEY1 gene (PMID 20938992)
- [Methionine deficiency co-treated with Choline deficiency co-treated with Folic Acid deficiency] results in decreased methylation of HEY2 gene (PMID 20938992)
- [Methionine deficiency co-treated with Choline deficiency co-treated with Folic Acid deficiency] results in increased expression of HEYL mRNA (PMID 20938992)
- [Methionine deficiency co-treated with Choline deficiency co-treated with Folic Acid deficiency] results in increased expression of HGF mRNA (PMID 20938992)
- [Methionine deficiency co-treated with Choline deficiency co-treated with Folic Acid deficiency] results in decreased methylation of HHAT gene (PMID 20938992)
- [Methionine deficiency co-treated with Choline deficiency co-treated with Folic Acid deficiency] results in decreased methylation of HHATL gene (PMID 20938992)
- [Methionine deficiency co-treated with Choline deficiency co-treated with Folic Acid deficiency] results in increased methylation of HHEX gene (PMID 20938992)
- [Methionine deficiency co-treated with Choline deficiency co-treated with Folic Acid deficiency] results in increased methylation of HHIP gene (PMID 20938992)
- [Methionine deficiency co-treated with Choline deficiency co-treated with Folic Acid deficiency] results in increased methylation of HIF1A gene (PMID 20938992)
- [Methionine deficiency co-treated with Choline deficiency co-treated with Folic Acid deficiency] results in decreased methylation of HIF1AN gene (PMID 20938992)
- [Methionine deficiency co-treated with Choline deficiency co-treated with Folic Acid deficiency] results in decreased methylation of HIF3A gene (PMID 20938992)
- [Methionine deficiency co-treated with Choline deficiency co-treated with Folic Acid deficiency] results in decreased methylation of HINFP gene (PMID 20938992)
- [Methionine deficiency co-treated with Choline deficiency co-treated with Folic Acid deficiency] results in decreased methylation of HINT3 gene (PMID 20938992)
- [Methionine deficiency co-treated with Choline deficiency co-treated with Folic Acid deficiency] results in decreased expression of HIP1R mRNA (PMID 20938992)
- [Methionine deficiency co-treated with Choline deficiency co-treated with Folic Acid deficiency] results in increased methylation of HIP1R gene (PMID 20938992)
- [Methionine deficiency co-treated with Choline deficiency co-treated with Folic Acid deficiency] results in decreased methylation of and results in increased expression of HIPK2 (PMID 20938992)
- [Methionine deficiency co-treated with Choline deficiency co-treated with Folic Acid deficiency] results in decreased methylation of HIPK2 gene (PMID 20938992)
- [Methionine deficiency co-treated with Choline deficiency co-treated with Folic Acid deficiency] results in increased expression of HIPK2 mRNA (PMID 20938992)
- [Methionine deficiency co-treated with Choline deficiency co-treated with Folic Acid deficiency] results in increased methylation of HK1 gene (PMID 20938992)
- [Methionine deficiency co-treated with Choline deficiency co-treated with Folic Acid deficiency] results in increased expression of HK2 mRNA (PMID 20938992)
- [Methionine deficiency co-treated with Choline deficiency co-treated with Folic Acid deficiency] results in increased methylation of HK2 gene (PMID 20938992)
- [Methionine deficiency co-treated with Choline deficiency co-treated with Folic Acid deficiency] results in increased expression of HKDC1 mRNA (PMID 20938992)
- [Methionine deficiency co-treated with Choline deficiency co-treated with Folic Acid deficiency] results in decreased expression of HLCS mRNA (PMID 20938992)
- [Methionine deficiency co-treated with Choline deficiency co-treated with Folic Acid deficiency] results in decreased methylation of HLF gene (PMID 20938992)
- [Methionine deficiency co-treated with Choline deficiency co-treated with Folic Acid deficiency] results in increased methylation of HLX gene (PMID 20938992)
- [Methionine deficiency co-treated with Choline deficiency co-treated with Folic Acid deficiency] results in decreased methylation of HMCN1 gene (PMID 20938992)
- [Methionine deficiency co-treated with Choline deficiency co-treated with Folic Acid deficiency] results in increased methylation of HMCN2 gene (PMID 20938992)
- [Methionine deficiency co-treated with Choline deficiency co-treated with Folic Acid deficiency] results in increased methylation of HMGA2 gene (PMID 20938992)
- [Methionine deficiency co-treated with Choline deficiency co-treated with Folic Acid deficiency] results in increased expression of HMGA2-PS1 mRNA (PMID 20938992)
- [Methionine deficiency co-treated with Choline deficiency co-treated with Dietary Fats] promotes the reaction [cyanoginosin LR results in increased expression of HMGB1 protein] (PMID 34416350)
- NLRP3 protein affects the reaction [[Methionine deficiency co-treated with Choline deficiency co-treated with Dietary Fats] promotes the reaction [cyanoginosin LR results in increased expression of HMGB1 protein]] (PMID 34416350)
- [Methionine deficiency co-treated with Choline deficiency co-treated with Folic Acid deficiency] results in increased expression of HMGB2 mRNA (PMID 20938992)
- [Methionine deficiency co-treated with Choline deficiency co-treated with Folic Acid deficiency] results in decreased expression of HMGCR mRNA (PMID 20938992)
- [Methionine deficiency co-treated with Choline deficiency] results in increased expression of HMGCR mRNA (PMID 18952117)
- RXRA gene mutant form promotes the reaction [[Methionine deficiency co-treated with Choline deficiency] results in increased expression of HMGCR mRNA] (PMID 18952117)
- [Dietary Fats co-treated with Choline deficiency] results in decreased expression of HMGCS1 mRNA (PMID 29246445)
- [Methionine deficiency co-treated with Choline deficiency co-treated with Folic Acid deficiency] results in decreased expression of HMGCS1 mRNA (PMID 20938992)
- PANX1 gene mutant form promotes the reaction [[Dietary Fats co-treated with Choline deficiency] results in decreased expression of HMGCS1 mRNA] (PMID 29246445)
- [Methionine deficiency co-treated with Choline deficiency co-treated with Folic Acid deficiency] results in decreased methylation of and results in increased expression of HMGN2 (PMID 20938992)
- [Methionine deficiency co-treated with Choline deficiency co-treated with Folic Acid deficiency] results in decreased methylation of HMGN2 gene (PMID 20938992)
- [Methionine deficiency co-treated with Choline deficiency co-treated with Folic Acid deficiency] results in increased expression of HMGN2 mRNA (PMID 20938992)
- [Methionine deficiency co-treated with Choline deficiency co-treated with Folic Acid deficiency] results in increased expression of HMGN3 mRNA (PMID 20938992)
- [Methionine deficiency co-treated with Choline deficiency co-treated with 3,4,5,3',4'-pentachlorobiphenyl] results in increased expression of HMOX1 mRNA (PMID 28163111)
- [Methionine deficiency co-treated with Choline deficiency co-treated with Folic Acid deficiency] results in increased expression of HMOX1 mRNA (PMID 20938992)
- [Methionine deficiency co-treated with Choline deficiency] results in increased expression of HMOX1 mRNA (PMID 25690533, 28133511)
- chrysin inhibits the reaction [[Methionine deficiency co-treated with Choline deficiency] results in increased phosphorylation of and affects the localization of HNF4A protein] (PMID 32220030)
- [Methionine deficiency co-treated with Choline deficiency] results in increased phosphorylation of and affects the localization of HNF4A protein (PMID 32220030)
- [Methionine deficiency co-treated with Choline deficiency co-treated with Folic Acid deficiency] results in increased expression of HNRNPA1 mRNA (PMID 20938992)
- [Methionine deficiency co-treated with Choline deficiency co-treated with Folic Acid deficiency] results in decreased methylation of HNRNPA2B1 gene (PMID 20938992)
- [Methionine deficiency co-treated with Choline deficiency co-treated with Folic Acid deficiency] results in decreased methylation of HNRNPF gene (PMID 20938992)
- [Methionine deficiency co-treated with Choline deficiency co-treated with Folic Acid deficiency] results in increased methylation of HNRNPR gene (PMID 20938992)
- [Methionine deficiency co-treated with Choline deficiency co-treated with Folic Acid deficiency] results in increased methylation of HOMEZ gene (PMID 20938992)
- [Methionine deficiency co-treated with Choline deficiency co-treated with Folic Acid deficiency] results in decreased methylation of HOXA11 gene (PMID 20938992)
- [Methionine deficiency co-treated with Choline deficiency co-treated with Folic Acid deficiency] results in increased methylation of HOXA3 gene (PMID 20938992)
- [Methionine deficiency co-treated with Choline deficiency co-treated with Folic Acid deficiency] results in decreased methylation of HOXA4 gene (PMID 20938992)
- [Methionine deficiency co-treated with Choline deficiency co-treated with Folic Acid deficiency] results in decreased methylation of HOXA7 gene (PMID 20938992)
- [Methionine deficiency co-treated with Choline deficiency co-treated with Folic Acid deficiency] results in increased methylation of HOXB1 gene (PMID 20938992)
- [Methionine deficiency co-treated with Choline deficiency co-treated with Folic Acid deficiency] results in decreased methylation of HOXB2 gene (PMID 20938992)
- [Methionine deficiency co-treated with Choline deficiency co-treated with Folic Acid deficiency] results in decreased methylation of HOXB6 gene (PMID 20938992)
- [Methionine deficiency co-treated with Choline deficiency co-treated with Folic Acid deficiency] results in increased methylation of HOXB8 gene (PMID 20938992)
- [Methionine deficiency co-treated with Choline deficiency co-treated with Folic Acid deficiency] results in decreased methylation of HOXC11 gene (PMID 20938992)
- [Methionine deficiency co-treated with Choline deficiency co-treated with Folic Acid deficiency] results in decreased methylation of HOXC4 gene (PMID 20938992)
- [Methionine deficiency co-treated with Choline deficiency co-treated with Folic Acid deficiency] results in decreased methylation of HOXD10 gene (PMID 20938992)
- [Methionine deficiency co-treated with Choline deficiency co-treated with Folic Acid deficiency] results in increased methylation of HOXD3 gene (PMID 20938992)
- [Methionine deficiency co-treated with Choline deficiency co-treated with Folic Acid deficiency] results in increased methylation of HOXD9 gene (PMID 20938992)
- [Methionine deficiency co-treated with Choline deficiency co-treated with Folic Acid deficiency] results in decreased expression of HPGD mRNA (PMID 20938992)
- [Methionine deficiency co-treated with Choline deficiency co-treated with Folic Acid deficiency] results in increased expression of HPGDS mRNA (PMID 20938992)
- [Methionine deficiency co-treated with Choline deficiency co-treated with Folic Acid deficiency] results in decreased methylation of HPS1 gene (PMID 20938992)
- [Methionine deficiency co-treated with Choline deficiency co-treated with Folic Acid deficiency] results in increased expression of HR mRNA (PMID 20938992)
- [Methionine deficiency co-treated with Choline deficiency co-treated with Folic Acid deficiency] results in decreased methylation of HRK gene (PMID 20938992)
- [Methionine deficiency co-treated with Choline deficiency co-treated with Folic Acid deficiency] results in increased expression of HS3ST1 mRNA (PMID 20938992)
- [Methionine deficiency co-treated with Choline deficiency co-treated with Folic Acid deficiency] results in decreased methylation of and results in increased expression of HS3ST3A1 (PMID 20938992)
- [Methionine deficiency co-treated with Choline deficiency co-treated with Folic Acid deficiency] results in decreased methylation of HS3ST3A1 gene (PMID 20938992)
- [Methionine deficiency co-treated with Choline deficiency co-treated with Folic Acid deficiency] results in increased expression of HS3ST3A1 mRNA (PMID 20938992)
- [Methionine deficiency co-treated with Choline deficiency co-treated with Folic Acid deficiency] results in increased methylation of HS3ST6 gene (PMID 20938992)
- [Methionine deficiency co-treated with Choline deficiency co-treated with Folic Acid deficiency] results in increased expression of HS6ST2 mRNA (PMID 20938992)
- [Methionine deficiency co-treated with Choline deficiency co-treated with Folic Acid deficiency] results in increased methylation of HS6ST2 gene (PMID 20938992)
- [Methionine deficiency co-treated with Choline deficiency co-treated with Folic Acid deficiency] results in increased methylation of HS6ST3 gene (PMID 20938992)
- [Methionine deficiency co-treated with Choline deficiency co-treated with Folic Acid deficiency] results in decreased expression of HSD3B1 mRNA (PMID 20938992)
- [Choline deficiency co-treated with Folic Acid deficiency co-treated with Methionine deficiency] results in decreased expression of HSD3B5 mRNA (PMID 29127188)
- [Choline deficiency co-treated with Folic Acid deficiency co-treated with Methionine deficiency] results in decreased expression of HSD3B6 mRNA (PMID 29127188)
- [Dietary Fats co-treated with Choline deficiency] results in increased expression of HSP25-PS1 mRNA (PMID 29246445)
- PANX1 gene mutant form inhibits the reaction [[Dietary Fats co-treated with Choline deficiency] results in increased expression of HSP25-PS1 mRNA] (PMID 29246445)
- [Methionine deficiency co-treated with Choline deficiency co-treated with Folic Acid deficiency] results in increased methylation of HSPA12A gene (PMID 20938992)
- [Methionine deficiency co-treated with Choline deficiency co-treated with Folic Acid deficiency] results in decreased methylation of HSPA2 gene (PMID 20938992)
- [Methionine deficiency co-treated with Choline deficiency co-treated with Folic Acid deficiency] results in decreased methylation of HSPA4L gene (PMID 20938992)
- [Choline deficiency co-treated with Folic Acid deficiency] results in increased expression of HSPA5 protein (PMID 23439872)
- [Methionine deficiency co-treated with Choline deficiency co-treated with Folic Acid deficiency] results in decreased methylation of HSPA5 gene (PMID 20938992)
- [Methionine deficiency co-treated with Choline deficiency] results in increased expression of HSPA5 protein (PMID 23038002)
- Tamoxifen inhibits the reaction [[Methionine deficiency co-treated with Choline deficiency] results in increased expression of HSPA5 protein] (PMID 23038002)
- [Methionine deficiency co-treated with Choline deficiency co-treated with Folic Acid deficiency] results in increased methylation of HSPA8 gene (PMID 20938992)
- [Methionine deficiency co-treated with Choline deficiency co-treated with Folic Acid deficiency] results in increased methylation of HTR1B gene (PMID 20938992)
- [Methionine deficiency co-treated with Choline deficiency co-treated with Folic Acid deficiency] results in increased methylation of HTR7 gene (PMID 20938992)
- [Methionine deficiency co-treated with Choline deficiency co-treated with Folic Acid deficiency] results in increased expression of HTRA3 mRNA (PMID 20938992)
- [Methionine deficiency co-treated with Choline deficiency co-treated with Folic Acid deficiency] results in increased expression of HVCN1 mRNA (PMID 20938992)
- [Methionine deficiency co-treated with Choline deficiency co-treated with Folic Acid deficiency] results in decreased expression of HYAL3 mRNA (PMID 20938992)
- [Methionine deficiency co-treated with Choline deficiency co-treated with Folic Acid deficiency] results in decreased methylation of HYI gene (PMID 20938992)
- [Methionine deficiency co-treated with Choline deficiency co-treated with Folic Acid deficiency] results in decreased expression of HYOU1 mRNA (PMID 20938992)
- [Methionine deficiency co-treated with Choline deficiency co-treated with Folic Acid deficiency] results in decreased methylation of HYOU1 gene (PMID 20938992)
- [Methionine deficiency co-treated with Choline deficiency co-treated with Folic Acid deficiency] results in decreased expression of IARS2 mRNA (PMID 20938992)
- [Methionine deficiency co-treated with Choline deficiency co-treated with Folic Acid deficiency] results in increased expression of ICA1 mRNA (PMID 20938992)
- [Methionine deficiency co-treated with Choline deficiency co-treated with Folic Acid deficiency] results in decreased methylation of ICA1L gene (PMID 20938992)
- 3,4,5,3',4'-pentachlorobiphenyl promotes the reaction [[Methionine deficiency co-treated with Choline deficiency] results in increased expression of ICAM1 protein] (PMID 28973532)
- [Methionine deficiency co-treated with Choline deficiency co-treated with aroclor 1260] results in increased expression of ICAM1 protein (PMID 28163111)
- [Methionine deficiency co-treated with Choline deficiency co-treated with Dietary Fats] results in increased expression of ICAM1 mRNA (PMID 31678261)
- [Methionine deficiency co-treated with Choline deficiency] results in increased expression of ICAM1 mRNA (PMID 20697377, 28163111)
- [Methionine deficiency co-treated with Choline deficiency] results in increased expression of ICAM1 protein (PMID 28973532)
- Smoke affects the reaction [[Methionine deficiency co-treated with Choline deficiency co-treated with Dietary Fats] results in increased expression of ICAM1 mRNA] (PMID 31678261)
- [Methionine deficiency co-treated with Choline deficiency co-treated with Folic Acid deficiency] results in increased methylation of ICAM5 gene (PMID 20938992)
- [Methionine deficiency co-treated with Choline deficiency co-treated with Folic Acid deficiency] results in decreased expression of ICOS mRNA (PMID 20938992)
- [Methionine deficiency co-treated with Choline deficiency co-treated with Folic Acid deficiency] results in increased expression of ICOSL mRNA (PMID 20938992)
- [Methionine deficiency co-treated with Choline deficiency co-treated with Folic Acid deficiency] results in increased expression of ID1 mRNA (PMID 20938992)
- [Methionine deficiency co-treated with Choline deficiency co-treated with Folic Acid deficiency] results in increased expression of ID2 mRNA (PMID 20938992)
- [Methionine deficiency co-treated with Choline deficiency co-treated with Folic Acid deficiency] results in increased methylation of IDH2 gene (PMID 20938992)
- [Methionine deficiency co-treated with Choline deficiency co-treated with Folic Acid deficiency] results in decreased expression of IDI1 mRNA (PMID 20938992)
- [Methionine deficiency co-treated with Choline deficiency co-treated with Folic Acid deficiency] results in increased expression of IER3 mRNA (PMID 20938992)
- [Methionine deficiency co-treated with Choline deficiency co-treated with Folic Acid deficiency] results in increased expression of IER5 mRNA (PMID 20938992)
- [Methionine deficiency co-treated with Choline deficiency co-treated with Folic Acid deficiency] results in increased expression of IER5L mRNA (PMID 20938992)
- [Methionine deficiency co-treated with Choline deficiency co-treated with Folic Acid deficiency] results in increased expression of IFI27 mRNA (PMID 20938992)
- [Dietary Fats co-treated with Choline deficiency] results in increased expression of IFI27L2B mRNA (PMID 29246445)
- PANX1 gene mutant form inhibits the reaction [[Dietary Fats co-treated with Choline deficiency] results in increased expression of IFI27L2B mRNA] (PMID 29246445)
- [Dietary Fats co-treated with Choline deficiency] results in increased expression of IFI30 mRNA (PMID 29246445)
- [Methionine deficiency co-treated with Choline deficiency co-treated with Folic Acid deficiency] results in increased expression of IFI30 mRNA (PMID 20938992)
- PANX1 gene mutant form inhibits the reaction [[Dietary Fats co-treated with Choline deficiency] results in increased expression of IFI30 mRNA] (PMID 29246445)
- [Methionine deficiency co-treated with Choline deficiency co-treated with Folic Acid deficiency] results in increased expression of IFITM1 mRNA (PMID 20938992)
- [Methionine deficiency co-treated with Choline deficiency co-treated with Folic Acid deficiency] results in increased expression of IFITM6 mRNA (PMID 20938992)
- [Dietary Fats co-treated with Choline deficiency] results in increased expression of IFNG protein (PMID 29246445)
- [Methionine deficiency co-treated with Choline deficiency] results in decreased expression of IFNG protein (PMID 28100771)
- PANX1 gene mutant form inhibits the reaction [[Dietary Fats co-treated with Choline deficiency] results in increased expression of IFNG protein] (PMID 29246445)
- [Methionine deficiency co-treated with Choline deficiency co-treated with Folic Acid deficiency] results in decreased methylation of and results in increased expression of IFNGR2 (PMID 20938992)
